S-adenosylmethioninamine biosynthesis in Escherichia coli (strain K12 / DH10B)

Class: Amine and polyamine biosynthesis

Sub-pathway: S-adenosylmethioninamine from S-adenosyl-L-methionine
Step 1 of 1: S-adenosylmethionine decarboxylase proenzyme, gene speD (ECDH10B_0100), UniProt B1XC95, EC 4.1.1.50
  S-adenosyl-L-methionine + H(+) = S-adenosyl 3-(methylsulfanyl)propylamine + CO2 [RHEA:15981]
  Cofactors: pyruvate
  Function: Catalyzes the decarboxylation of S-adenosylmethionine to S-adenosylmethioninamine (dcAdoMet), the propylamine donor required for the synthesis of the polyamines spermine and spermidine from the diamine putrescine.
  Evidence for the pathway: by sequence model
